Organism: Homo sapiens

Regulation collected from pathway and interaction resources:
- Binding partners, no direction known: EWSR1 [HPRD, SPIKE; PMID 16189514, 16713569]; MAGEA11 [HPRD, SPIKE; PMID 16189514]; MTERF4 [DIP, HINT, IntAct; PMID 22949673, 23022348, 34135318, 34135319, 34135320, 34315873, 34609277, 38042949]; [this gene product] [DIP, HINT; PMID 22949673]

Intercellular roles and location: intracellular

Target: NSUN4
Identifier: Q96CB9
Protein name: 5-cytosine rRNA methyltransferase NSUN4